One lipid class (a kind of N-acetyl-alpha-neuraminosyl-(2->3)-beta-D-galactosyl-(1->3)-N-acetyl-beta-galactosaminyl-(1->4)-[alpha-N-acetyl-9-O-acetylneuraminosyl-(2->8)-N-acetyl-alpha-neuraminosyl-(2->3)]-beta-D-galactosyl-(1->4)-beta-D-glucosyl-(11')-ceramide(3-)), from SwissLipids.
SMILES: [C@@]1(O[C@H]2[C@H]([C@H](O[C@H]([C@@H]2O)O[C@@H]3[C@H](O[C@@H](OC[C@@H]([C@@H](/C=C/CCCCCCCCCCCCCCC)O)NC(=O)*)[C@@H]([C@H]3O)O)CO)CO)O[C@H]4[C@@H]([C@H]([C@@H](O)[C@H](O4)CO)O[C@@H]5O[C@@H]([C@@H]([C@@H]([C@H]5O)O[C@]6(O[C@]([C@@H]([C@H](C6)O)NC(C)=O)([C@@H]([C@@H](CO)O)O)[H])C([O-])=O)O)CO)NC(C)=O)(O[C@]([C@H](NC(=O)C)[C@H](C1)O)([C@@H]([C@H](O[C@]7(O[C@]([C@@H]([C@H](C7)O)NC(C)=O)([C@@H]([C@@H](COC(=O)C)O)O)[H])C([O-])=O)CO)O)[H])C([O-])=O

Together, these records describe Ganglioside Ac-O-9-GT1b(d20:1(4E)).